# TCP1 regulon

Organism: Arabidopsis thaliana
Source: ATRM (Arabidopsis Transcriptional Regulatory Map)

Activated targets (1):
- DWF4 (AT3G50660), Cytochrome P450 superfamily protein: PMID 20435901

Regulator gene: AT1G67260, TCP family transcription factor
